Pathway figure: Molecular Mechanism of Caffeine in Preventing Bronchopulmonary Dysplasia in Premature Infants
Paper: Molecular Mechanism of Caffeine in Preventing Bronchopulmonary Dysplasia in Premature Infants. Congliang Tian, et al. Front Pediatr. 2022;10:902437. PMC9251307, F1
Text mining of the figure suggests these Homo sapiens genes: ATF6, ATF4, SOD1, KEAP1, SOD2

Caption: Hyperoxia increases the levels of the endoplasmic reticulum (ER) stress marker Bip and downstream effectors. On sensing the presence of ER stress, both PERK and IRE1α are phosphorylated, activating downstream effectors, while ATF-6 is cleaved. Through the above reactions, the body initiates the unfolded protein response (UPR), alleviating oxidative stress damage. If the stress persists, the UPR becomes ineffective. Cells will undergo CHOP-mediated apoptosis if the UPR fails to mitigate the ER stress. Caffeine can attenuate all of the responses. In addition, when excessive ROS are generated upon exposure to hyperoxia, caffeine administration can prevent and/or reduce hyperoxia-induced ROS generation and any resultant DNA damage. In response to oxidative stress, the expression of antioxidant genes is regulated by the Nrf2/Keap1 pathway. Expression of Nrf2, a cytoprotective mediator that regulates the expression of genes encoding antioxidant, anti-inflammatory, and detoxifying proteins is induced by hyperoxia, while expression of Keap1 is repressed. Caffeine inversely regulates RNA expression. The expression of Sod1, Sod2, and HO-1 are regulated by Nrf2. ROS, reactive oxygen species; IRE1α, inositol-requiring enzyme 1α; cATF6, cleaved form of activating transcription factor 6; PERK, PKR-like ER kinase; Bip, binding immunoglobulin protein; sXBP1, spliced X-box binding protein 1; CHOP, CCAAT/enhancer binding protein homologous protein; ATF4, activating transcription factor 4; Nrf2, NFE2-related factor 2; Keap1, Kelch-like ECH-associated protein 1; HO-1, heme oxygenase-1; Sod1, superoxide dismutase 1; Sod2, superoxide dismutase 2.
